Organism: Glaesserella parasuis serovar 5 (strain SH0165) (Haemophilus parasuis)

Sub-pathway: chorismate from D-erythrose 4-phosphate and phosphoenolpyruvate
Step 3 of 7: 3-dehydroquinate dehydratase, gene aroQ (HAPS_1288), UniProt B8F6C8, EC 4.2.1.10
  3-dehydroquinate = 3-dehydroshikimate + H2O [RHEA:21096]
  Function: Catalyzes a trans-dehydration via an enolate intermediate.
  Evidence for the pathway: by sequence model
Step 4 of 7: Shikimate dehydrogenase (NADP(+)), gene aroE (HAPS_1181), UniProt B8F634, EC 1.1.1.25
  shikimate + NADP(+) = 3-dehydroshikimate + NADPH + H(+) [RHEA:17737]
  Evidence for the pathway: by sequence model
Step 7 of 7: Chorismate synthase, gene aroC (HAPS_0387), UniProt B8F415, EC 4.2.3.5
  5-O-(1-carboxyvinyl)-3-phosphoshikimate = chorismate + phosphate [RHEA:21020]
  Cofactors: FMNH2
  Function: Catalyzes the anti-1,4-elimination of the C-3 phosphate and the C-6 proR hydrogen from 5-enolpyruvylshikimate-3-phosphate (EPSP) to yield chorismate, which is the branch point compound that serves as the starting substrate for the three terminal pathways of aromatic amino acid biosynthesis. This reaction introduces a second double bond into the aromatic ring system.
  Evidence for the pathway: by sequence model

Pathway: chorismate biosynthesis (metabolic intermediate biosynthesis) in Glaesserella parasuis serovar 5 (strain SH0165) (Haemophilus parasuis).
